Lipoprotein biosynthesis (diacylglyceryl transfer) in Psychrobacter arcticus (strain DSM 17307 / VKM B-2377 / 273-4)

Class: Protein modification

Member: Phosphatidylglycerol--prolipoprotein diacylglyceryl transferase, gene lgt (Psyc_2010), UniProt Q4FQ51, EC 2.5.1.145
  L-cysteinyl-[prolipoprotein] + a 1,2-diacyl-sn-glycero-3-phospho-(1'-sn-glycerol) = an S-1,2-diacyl-sn-glyceryl-L-cysteinyl-[prolipoprotein] + sn-glycerol 1-phosphate + H(+) [RHEA:56712]
  Location: Cell inner membrane; Multi-pass membrane protein
  Evidence for the pathway: by sequence model
